EC 1.1.1.10: L-xylulose reductase

Class: Oxidoreductases (EC 1.-.-.-) > Acting on the CH-OH group of donors (EC 1.1.-.-) > With NAD(+) or NADP(+) as acceptor (EC 1.1.1.-)
Reaction catalysed:
- xylitol + NADP(+) = L-xylulose + NADPH + H(+)
Rhea reactions: xylitol + NADP(+) = L-xylulose + NADPH + H(+) (RHEA:17025)
Pathways recorded on its proteins:
- Carbohydrate degradation; L-arabinose degradation via L-arabinitol; D-xylulose 5-phosphate from L-arabinose (fungal route) (2)

Swiss-Prot proteins (10 in 10 organisms):
- Aspergillus niger (strain ATCC 1015 / CBS 113.46 / FGSC A1144 / LSHB Ac4 / NCTC 3858a / NRRL 328 / USDA 3528.7): lxrA (G3YG17)
- Bos taurus (Bovine): DCXR (Q1JP75)
- Caenorhabditis elegans: dhs-21 (Q21929)
- Cavia porcellus (Guinea pig): DCXR (Q920N9)
- Gallus gallus (Chicken): DER (Q8JIS3)
- Homo sapiens (Human): DCXR (Q7Z4W1)
- Mesocricetus auratus (Golden hamster): DCXR (Q91XV4)
- Mus musculus (Mouse): Dcxr (Q91X52)
- Rattus norvegicus (Rat): Dcxr (Q920P0)
- Trichoderma reesei (strain QM6a) (Filamentous fungus) (Hypocrea jecorina): lxr3 (G0RH19)
